Organism: Homo sapiens

Regulation collected from pathway and interaction resources:
Signalling regulators without a cited paper, each activates [this gene product]: CD14, FGF7, FOXA1, USF1 [Wang]
Signalling regulators without a cited paper, each inhibits [this gene product]: TGFB1 [Wang]
E2F4 (Transcription factor E2F4) regulates transcription of [this gene product] [HTRIdb; PMID 17531812]
ESRRA (Steroid hormone receptor ERR1) induces transcription of [this gene product] [NTNU.Curated; PMID 19264843]
NFKB1 (Nuclear factor NF-kappa-B p105 subunit) induces transcription of [this gene product] [TRRUST, DoRothEA confidence D; PMID 12040027]
NKX2-1 (Homeobox protein Nkx-2.1) induces transcription of [this gene product] [ARACNe-GTEx, DoRothEA-A, HTRI, HTRIdb, TRRUST, DoRothEA confidence A; PMID 12040027]
RELA (Transcription factor p65) induces transcription of [this gene product] [TRRUST, DoRothEA confidence D; PMID 12040027]
Small molecules without a cited paper, each acts on [this gene product]: 3902, 444795, 449171, 5743 [CancerDrugsDB]
Binding partners, no direction known: DMBT1 [HPRD, Lit-BM-17; PMID 10101009]; TLR4 [InnateDB, Wang; PMID 16754682]

Intercellular roles and location: adhesion, cell adhesion, ecm, intracellular, ligand, plasma membrane, receptor, secreted

Target: SFTPA1
Identifier: Q8IWL2
Protein name: Pulmonary surfactant-associated protein A1